4-octylphenol
Ictalurus punctatus, Comparative Toxicogenomics Database, MeSH C080417

4-octylphenol binds to protein:
- ESR1, ESR2, SHBG (PMID 15081833)
